# Developmental delay with variable intellectual disability and dysmorphic facies
KEGG disease H02618
Category: Congenital malformation

Developmental delay with variable intellectual disability and dysmorphic facies (DIDDF) is a neurodevelopmental syndrome caused by mutations in JARID2. JARID2, which is expressed in human neurons, is a regulator of histone methyltransferase complexes.

## Genes
- JARID2 (jumonji and AT-rich interaction domain containing 2)

## Networks
- Epigenetic regulation by Polycomb complexes (nt06523)

## Classification
- Human diseases in ICD-11 classification > 20 Developmental anomalies > LD90  Conditions with disorders of intellectual development as a relevant clinical feature
- Pathway-based classification of diseases > Cellular process > nt06523  Epigenetic regulation by Polycomb complexes

## Cross-references
- ICD-11: LD90.Y
- OMIM: 620098

## References
- Verberne EA et al. JARID2 haploinsufficiency is associated with a clinically distinct neurodevelopmental syndrome. Genet Med 23:374-383 (2021) doi:10.1038/s41436-020-00992-z
- Verberne EA et al. DNA Methylation Signature for JARID2-Neurodevelopmental Syndrome. Int J Mol Sci 23:ijms23148001 (2022) doi:10.3390/ijms23148001
